12 reactions in ModelSEED biochemistry, ordered through shared intermediates.

1. UDP-glucose + Quercetin <=> UDP + 2 H+ + Quercimeritrin
  UDP-glucose:flavonol 7-O-beta-D-glucosyltransferase, rxn04625; EC 2.4.1.237
2. Quercetin + UDP-GLUCOSE <=> UDP + 2 H+ + quercetin 4'-O-glucoside
  RXN-10788.c, rxn21124
3. UDP-glucose + quercetin 4'-O-glucoside <=> UDP + H+ + quercetin 3,4'-O-diglucoside
  quercetin-3-O-glucosyltransferase, rxn43496; dG'0 -18.3 +/- 0.5 kcal/mol (eQuilibrator)
4. Quercetin + UDP-GLUCOSE => UDP + 2 H+ + Quercetin 7-O-glucoside
  RXN-8264.c, rxn24728; EC 2.4.1.237
5. UDP-glucose + Quercetin 7-O-glucoside => UDP + quercetin 3,7-O-diglucoside
  quercetin-3-O-glucosyltransferase, rxn45745
6. Quercetin + UDP-GLUCOSE <=> UDP + 2 H+ + glucosyl 3-quercetin
  RXN1F-462.c, rxn26525; EC 2.4.1.91
7. glucosyl 3-quercetin + UDP-GLUCOSE <=> UDP + quercetin 3,7-O-diglucoside
  RXN-8271.c, rxn24739; EC 2.4.1.-
8. UDP-glucose + Quercetin <=> UDP + 2 H+ + glucosyl 3-quercetin
  flavonol 3-O-glucosyltransferase, rxn36718; EC 2.4.1.91
9. UDP-glucose + glucosyl 3-quercetin <=> UDP + quercetin 3,7-O-diglucoside
  RXN-8271.c.metaexp.CPD-12575, rxn24740; EC 2.4.1.-
10. UDP-glucose + Quercetin <=> UDP + 2 H+ + quercetin 4'-O-glucoside
  RXN-10788.c.metaexp.CPD-12575, rxn37030
11. UDP-glucose + Quercetin => UDP + 2 H+ + Quercetin 7-O-glucoside
  2.4.1.237-RXN.e.maizeexp.CPD-12575_CPD-520_CPD-8006, rxn37929; EC 2.4.1.237
12. UDP-glucose + glucosyl 3-quercetin <=> UDP + H+ + quercetin 3,4'-O-diglucoside
  quercetin-4'-O-glucosyltransferase, rxn43970; dG'0 -18.4 +/- 0.5 kcal/mol (eQuilibrator)

The MetaCyc pathway above is quercetin glucoside biosynthesis (Allium).
Classes: Flavonol Biosynthesis; Flavonoid Biosynthesis; Phenylpropanoid Derivative Biosynthesis; Secondary Metabolite Biosynthesis